P2RX3 (Homo sapiens): relations recorded in Comparative Toxicogenomics Database
Gene-to-gene relations here were derived automatically, often by joining two papers through a shared chemical. They need not mean that one gene acts on the other.

P2RX3 changes the state of ALG2 [PMID 12694404, 18997320]; ALOX5 [PMID 7577949, 12694404]; ALPP [PMID 12694404, 16815919]; ANXA5 [PMID 11578147, 12694404, 16076491]; AOC1 [PMID 12072962, 12694404]; BID [PMID 12694404, 19284563]; CALM1 [PMID 1309948, 2457808, 2844759, 5961668, 6122609, 6218823 and 67 more]; CAPN1 [PMID 12694404, 31398423]; CASR [PMID 12694404]; CDK5R1 [PMID 12694404, 18242949]; CP [PMID 12694404, 17242517]; F8 [PMID 11513607, 12694404]; GABBR1 [PMID 12694404, 15627515]; GABBR2 [PMID 12694404, 15627515]; GAST [PMID 9277405, 12694404]; IL1B [PMID 12694404, 21320518]; IL2 [PMID 12694404, 21320518]; ITGB1BP2 [PMID 12694404, 23184943]; ITIH1 [PMID 12694404, 16768462]; ITIH2 [PMID 12694404, 16768462]; MARCO [PMID 12694404, 18836211]; MGP [PMID 12694404, 18369157]; MMP2 [PMID 12694404, 22314268]; MMP9 [PMID 12694404, 22314268]; OCLN [PMID 11054866, 12694404].
P2RX3 changes the state of PCDH19 [PMID 12694404, 18469813]; PRL [PMID 6197504, 12694404]; PRLR [PMID 6197504, 12694404]; PTK2 [PMID 10640419, 11054866, 12694404, 29803841]; RYR1 [PMID 12694404, 15381065, 15628869]; S100A13 [PMID 12694404, 16766622]; S100A2 [PMID 12694404, 17239974]; S100A8 [PMID 12694404, 17050004]; S100A9 [PMID 12694404, 17050004]; SOD1 [PMID 12694404]; SUGT1 [PMID 12694404, 23184943]; TJP1 [PMID 11054866, 12694404]; TNFAIP6 [PMID 12694404, 16768462]; TNNC1 [PMID 1309948, 2457808, 2844759, 5961668, 6218823, 8107964 and 52 more]; UMOD [PMID 12694404, 35263610]; WNT5A [PMID 12694404, 24658506].
P2RX3 controls production of Ca ++ [PMID 12694404].
P2RX3 is affected by Aflatoxin B2 alpha [PMID 30157460]; Lactic Acid [PMID 30851411]; antimycin A [PMID 33512557]; azoxystrobin [PMID 33512557]; benzo[a]pyrene [PMID 27901495]; benzo[e]pyrene [PMID 30157460]; bis(2-ethylhexyl) phthalate [PMID 31163220]; deguelin [PMID 33512557]; ethylparaben [PMID 37690743]; gold molecular entity [PMID 34973136]; hydralazine [PMID 17183730]; methapyrilene [PMID 30157460]; picoxystrobin [PMID 33512557]; pyrimidifen [PMID 33512557]; quercitrin [PMID 25193878]; rotenone [PMID 33512557, 36586010]; sulforaphane [PMID 31838189]; trichloroethene [PMID 12694404]; valproic acid [PMID 17183730, 29154799].
P2RX3 is in a complex with P2RX2.